MNXR96477: cob(I)alamin-HBI adenosyltransferase

Reaction: triphosphate + Adenosylcobalamin-HBI = ATP + Cob(I)alamin-HBI
Not balanced or not checked.

The same reaction in each source database:
- BiGG CBLAT2: Inorganic triphosphate + Adenosylcobalamin-HBI = ATP C10H12N5O13P3 + H+ + Cob(I)alamin-HBI
- ModelSEED rxn10451 (cob(I)alamin-HBI adenosyltransferase; CBLAT2): ATP + Cob(I)alamin-HBI = Triphosphate + Adenosylcobalamin-HBI
